# Estradiol hemihydrate
KEGG drug D07918
Also called: Estrasorb (TN); Vagifem (TN)

[Properties]
* Formula: (C18H24O2)2. H2O
* Exact mass: 562.3658
* Mol weight: 562.78

[Efficacy]
* Menstruation disorder agent, Estrogen receptor agonist

[Targets]
* NR3A (ESR)

[Pathways of the targets]
* Estrogen signaling pathway (hsa04915)

[Metabolism]
* Enzyme: CYP3A4

[Class]
* Hormonal agent
* DG01986  Estrogen
* DG01584  Estrogen receptor agonist
* Metabolizing enzyme substrate
* DG01633  CYP3A/CYP3A4 substrate
* DG02913  CYP3A4 substrate

[Products]
* ESTRADIOL (A-S Medication Solutions), ESTRADIOL (Alvogen), ESTRADIOL (Bryant Ranch Prepack), ESTRADIOL (Mylan Pharmaceuticals), ESTRADIOL (Mylan Pharmaceuticals), ESTRADIOL (Mylan Pharmaceuticals), ESTRADIOL (Mylan Pharmaceuticals), ESTRADIOL (Teva Pharmaceuticals USA), ESTRADIOL VAGINAL (Encube Ethicals), ESTRADIOL VAGINAL (Redpharm Drug), ESTRADIOL VAGINAL INSERTS (Aurobindo Pharma Limited), ESTRADIOL VAGINAL INSERTS (Glenmark Pharmaceuticals), ESTRADIOL VAGINAL INSERTS (NorthStar Rx LLC)

[Classification]
* Anatomical Therapeutic Chemical (ATC) classification > G GENITO URINARY SYSTEM AND SEX HORMONES > G03 SEX HORMONES AND MODULATORS OF THE GENITAL SYSTEM > G03C ESTROGENS > G03CA Natural and semisynthetic estrogens, plain > G03CA03 Estradiol
* USP drug classification > Hormonal Agents, Stimulant/Replacement/Modifying (Sex Hormones/Modifiers) > Estrogens > Estradiol
* Drug groups > Hormonal agent > DG01986  Estrogen > DG00462  Estradiol
* Drug groups > Hormonal agent > DG01584  Estrogen receptor agonist > DG00462  Estradiol
* Drug groups > Metabolizing enzyme substrate > DG01633  CYP3A/CYP3A4 substrate > DG02913  CYP3A4 substrate > DG00462  Estradiol
* Target-based classification of drugs > Nuclear receptors > Estrogen like receptors > Estrogen receptor > NR3A (ESR)
* Drug metabolizing enzymes and transporters [br08309.html] > Drug metabolizing enzymes

[Comment]
* Estrogen
* ATC code: G03CA03
* Chemical structure group: DG00462
* Product (DG00462): D00105<JP/US> D01413<JP/US> D04061<US> D04063<US> D07918<US>
* Product (mixture): D12226<US> D12497<US>

[Cross-references]
* CAS: 35380-71-3
* PubChem: 96024614
* LigandBox: D07918
